HSD11B1
Organism: Homo sapiens
Protein name: 11-beta-hydroxysteroid dehydrogenase 1

Receptors in cell-cell communication lists:
1. NR3C1 (Glucocorticoid receptor): listed by Pavlicev 2017